Ortholog: ethanolamine utilization protein EutS
KEGG ortholog K04031
Symbol: eutS

[Genes in model organisms]
  Escherichia coli K-12 MG1655: eutS
